Methylglyoxal degradation in Escherichia coli O157:H7 (strain EC4115 / EHEC)

Class: Secondary metabolite metabolism

Sub-pathway: (R)-lactate from methylglyoxal
Step 2 of 2: Hydroxyacylglutathione hydrolase, gene gloB (ECH74115_0224), UniProt B5Z0I6, EC 3.1.2.6
  an S-(2-hydroxyacyl)glutathione + H2O = a 2-hydroxy carboxylate + glutathione + H(+) [RHEA:21864]
  Cofactors: Zn(2+)
  Evidence for the pathway: by sequence model
